5 reactions in ModelSEED biochemistry, ordered through shared intermediates.

1. 1D-myo-inositol-3-phosphate lyase (isomerizing) (rxn05072): D-glucose-6-phosphate => Inositol 3-phosphate. EC 5.5.1.4
2. CTP:1L-myo-inositol 1-phosphate cytidylyltransferase (rxn16512): CTP + H+ + Inositol 3-phosphate <=> PPi + CDP-1L-myo-inositol. EC 2.7.7.74; dG'0 -3.0 +/- 0.5 kcal/mol (eQuilibrator)
3. CDP-1L-myo-inositol:1L-myo-inositol 1-phosphate myo-inositolphosphotransferase (rxn16513): Inositol 3-phosphate + CDP-1L-myo-inositol <=> CMP + H+ + Bis(1L-myo-inositol)-3,1'-phosphate 1-phosphate. EC 2.7.8.34
4. RXN-11880.c (rxn22209): H2O + Bis(1L-myo-inositol)-3,1'-phosphate 1-phosphate => Phosphate + DIP. dG'0 -4.4 +/- 0.4 kcal/mol (eQuilibrator)
5. 1D-myo-inositol-3-phosphate lyase (isomerizing) (rxn15668): alpha-D-Glucose 6-phosphate => Inositol 3-phosphate. EC 5.5.1.4

Name of this MetaCyc pathway: di-myo-inositol phosphate biosynthesis
Classes: Organic Solute Biosynthesis; Metabolic Regulator Biosynthesis